RHEA:16869: arachidonate 15-lipoxygenase

Enzyme classification: EC 1.13.11.33, arachidonate 15-lipoxygenase
Equation: (5Z,8Z,11Z,14Z)-eicosatetraenoate + O2 = (15S)-hydroperoxy-(5Z,8Z,11Z,13E)-eicosatetraenoate
Participants:
- (5Z,8Z,11Z,14Z)-eicosatetraenoate [arachidonate]: CHEBI:32395; formula C20H31O2, charge -1; SMILES CCCCC/C=C\C/C=C\C/C=C\C/C=C\CCCC(=O)[O-]
- O2 [dioxygen]: CHEBI:15379; formula O2, charge 0; SMILES O=O
- (15S)-hydroperoxy-(5Z,8Z,11Z,13E)-eicosatetraenoate [15(S)-HPETE(1−)]: CHEBI:57446; formula C20H31O4, charge -1; SMILES CCCCC[C@@H](/C=C/C=C\C/C=C\C/C=C\CCCC(=O)[O-])OO
Reaction SMILES (left to right): CCCCC/C=C\C/C=C\C/C=C\C/C=C\CCCC(=O)[O-].O=O>>CCCCC[C@@H](/C=C/C=C\C/C=C\C/C=C\CCCC(=O)[O-])OO
Status: approved, chemically balanced.
Gene Ontology function: GO:0050473 arachidonate 15-lipoxygenase activity
Cross-references: MetaCyc ARACHIDONATE-15-LIPOXYGENASE-RXN; Reactome R-HSA-2162002.4; KEGG R01593
Specific form of: (5Z,8Z,11Z,14Z)-eicosatetraenoate + O2 = 15-hydroperoxy-(5Z,8Z,11Z,13E)-eicosatetraenoate (RHEA:48832)

Enzymes curated in Swiss-Prot (13 proteins, 8 organisms):
- Bos taurus (Bovine): ALOX15, Polyunsaturated fatty acid lipoxygenase ALOX15 (P27479; experimental; PMID:1539676)
- Homo sapiens (Human): ALOX15B, Polyunsaturated fatty acid lipoxygenase ALOX15B (O15296; physiological direction left-to-right; experimental; PMID:10625675, PMID:11956198, PMID:12704195, PMID:17493578, PMID:24282679, PMID:24497644, PMID:9177185, PMID:10542053, PMID:27145229, PMID:27435673); ALOX15, Polyunsaturated fatty acid lipoxygenase ALOX15 (P16050; physiological direction left-to-right; experimental; PMID:17052953, PMID:1944593, PMID:24282679, PMID:8334154); ALOX12, Polyunsaturated fatty acid lipoxygenase ALOX12 (P18054; physiological direction left-to-right; experimental; PMID:17493578)
- Mus musculus (Mouse): Alox15, Polyunsaturated fatty acid lipoxygenase ALOX15 (P39654; physiological direction left-to-right; experimental; PMID:8188678); Alox12, Polyunsaturated fatty acid lipoxygenase ALOX12 (P39655; physiological direction left-to-right; by similarity)
- Oryctolagus cuniculus (Rabbit): ALOX15, Polyunsaturated fatty acid lipoxygenase ALOX15 (P12530; physiological direction left-to-right; experimental; PMID:15123652, PMID:17493578, PMID:9414270, PMID:9600854)
- Pseudomonas aeruginosa (strain ATCC 15692 / DSM 22644 / CIP 104116 / JCM 14847 / LMG 12228 / 1C / PRS 101 / PAO1): loxA, Lipoxygenase LoxA (Q9I4G8; physiological direction left-to-right; experimental; PMID:14766977, PMID:27500637)
- Rattus norvegicus (Rat): Alox12, Polyunsaturated fatty acid lipoxygenase ALOX12 (F1LQ70; physiological direction left-to-right; by similarity); Alox15, Polyunsaturated fatty acid lipoxygenase ALOX15 (Q02759; experimental; PMID:8117750, PMID:8444196); Alox15b, Polyunsaturated fatty acid lipoxygenase ALOX15B (Q8K4F2; physiological direction left-to-right; experimental; PMID:23382512)
- Sus scrofa (Pig): ALOX15, Polyunsaturated fatty acid lipoxygenase ALOX15 (P16469; physiological direction left-to-right; experimental; PMID:8305485)
- Pongo abelii (Sumatran orangutan) (Pongo pygmaeus abelii): ALOX15, Polyunsaturated fatty acid lipoxygenase ALOX15 (Q5RBE8; physiological direction left-to-right; by similarity)

Literature: PMID:1539676, PMID:8305485, PMID:24282679, PMID:23382512, PMID:27500637, PMID:8188678, PMID:9177185, PMID:40683369, PMID:12704195, PMID:8334154
